Pathway: S-adenosyl-L-methionine biosynthesis
Organism: Pseudoalteromonas atlantica (strain T6c / ATCC BAA-1087)

Class: Amino-acid biosynthesis

Sub-pathway: S-adenosyl-L-methionine from L-methionine
Step 1 of 1: S-adenosylmethionine synthase, gene metK (Patl_3331), UniProt Q15QK1, EC 2.5.1.6
  L-methionine + ATP + H2O = S-adenosyl-L-methionine + phosphate + diphosphate [RHEA:21080]
  Cofactors: Mg(2+), K(+)
  Location: Cytoplasm
  Evidence for the pathway: by sequence model
